Regulatory roles of differentially expressed genes involved in the MAPK signaling pathway (a, map04010) and pathways in cancer (b, map05200)
Identification of genes and pathways potentially related to PHF20 by gene expression profile analysis of glioblastoma U87 cell line. Tianlong Liu, et al. Cancer Cell Int. 2017;17:87. PMC5628484, F6

The regulatory roles of differentially expressed genes involved in the MAPK signaling pathway (a, map04010) and pathways in cancer (b, map05200). Red labels represent up-regulated genes; blue labels represent down-regulated genes. The metabolic maps of the signaling cascade demonstrate potential points regulated by PHF20. The original images were downloaded from the KEGG website

Possible Homo sapiens genes, matched automatically to the figure's text: MPI, EGFR, GRB2, RAF1, MOS, FLNA, JUND, ELK1, TNF, TRAF2, FAS, DAXX, PIR, MAX, TAB2, TRAF6, ECSIT, POLE
